Enzyme: ATR
Organism: Homo sapiens
Modification: phosphorylation
Protein name: Serine/threonine-protein kinase ATR

Substrates and sites (the sources may list a subunit or partner of the modifying enzyme):
- AKAP12: Ser732 [PhosphoSite, REACH, RLIMS-P, SIGNOR, Sparser; PMID 27683220]
- APBB1: Ser228 [PhosphoSite]
- ATM: Ser1981 [KEA, PhosphoSite, REACH, SIGNOR, Sparser; PMID 15510216, 17124492, 19071136, 22753029, 23054561, 24505404, 26097887]
- ATR: Thr1989 [HPRD, PhosphoSite, RLIMS-P, phosphoELM; PMID 21777809, 23723247, 23950734, 24901225, 25249630, 27283761]
- ATRIP: Ser68 [HPRD, KEA, PhosphoSite, SIGNOR, phosphoELM; PMID 15451423]; Ser72 [HPRD, KEA, PhosphoSite, SIGNOR, phosphoELM; PMID 15451423]
- BLM: Thr99 [PhosphoSite, REACH, Sparser, phosphoELM; PMID 15197177, 15364958, 17363339, 17984114, 18054789, 19230642, 19238688, 20719863, 23388117, 27908669, 30496191]; Thr122 [PhosphoSite, REACH, Sparser, phosphoELM; PMID 15197177, 15364958, 17363339, 20719863, 23388117, 30496191]
- BORA: Thr501 [PhosphoSite, REACH; PMID 24667170]
- BRCA1: Ser245 [KEA; PMID 11114888, 11278964, 12183412]; Thr252 [KEA; PMID 11114888]; Ser274 [KEA; PMID 10550055, 10866324, 11114888, 11278964]; Ser281 [HPRD, KEA; PMID 10550055, 10866324, 11114888, 11278964]; Ser284 [KEA; PMID 11114888, 11278964, 12183412]; Thr291 [KEA; PMID 11114888]; Ser315 [KEA; PMID 10550055, 10866324, 11114888, 11278964]; Ser320 [KEA; PMID 10550055, 10866324, 11114888, 11278964]; Ser341 [KEA; PMID 10550055, 10866324, 11278964]; Ser353 [KEA; PMID 11114888]; Ser380 [KEA; PMID 10550055, 10866324, 11278964]; Ser382 [KEA; PMID 10550055, 10866324, 11278964]; Ser420 [KEA; PMID 10550055, 10866324, 11278964]; Ser847 [KEA; PMID 11114888]; Ser1127 [KEA; PMID 10550055, 10866324, 11114888, 11278964]; Ser1143 [HPRD, KEA, PhosphoSite, SIGNOR, dbPTM; PMID 11114888]; Ser1161 [KEA; PMID 10550055, 10866324, 11114888, 11278964]; Ser1228 [KEA; PMID 10550055, 10866324, 11278964]; Ser1239 [HPRD, KEA; PMID 11114888]; Ser1280 [HPRD, KEA, PhosphoSite, SIGNOR, dbPTM; PMID 11114888]; Ser1346 [KEA; PMID 11114888, 11278964, 12183412]; Ser1387 [HPRD, KEA, PhosphoSite, SIGNOR, dbPTM, phosphoELM; PMID 11114888, 11278964, 12183412]; Thr1394 [HPRD, KEA, REACH, SIGNOR, Sparser, dbPTM; PMID 11114888, 34301763]; Ser1423 [HPRD, KEA, PhosphoSite, REACH, RLIMS-P, SIGNOR, Sparser, dbPTM, phosphoELM; PMID 10550055, 10866324, 11114888, 11278964, 15159397, 16522651, 23346553, 24746700, 25879655, 26927092, 27126972, 32585979]; Ser1457 [HPRD, KEA, PhosphoSite, REACH, SIGNOR, dbPTM, phosphoELM; PMID 11114888, 11278964, 10550055, 10866324, 20860841, 17525332]; Ser1483 [KEA; PMID 10550055, 10866324, 11278964]; Ser1524 [HPRD, KEA, PhosphoSite, REACH, RLIMS-P, Sparser, phosphoELM; PMID 11278964, 20068231, 10550055, 10866324, 15159397, 16322207, 16522651, 24746700, 25879655, 34610268]; Ser1545 [HPRD, PhosphoSite, phosphoELM]
- CCAR2: Thr454 [PhosphoSite, Reactome, SIGNOR, Sparser, phosphoELM; PMID 22735644, 24567900, 26158765]
- CCDC82: Ser154 [HPRD, PhosphoSite, phosphoELM]
- CDC25C: Ser216 [REACH, RLIMS-P, SIGNOR, Sparser; PMID 28264028, 28986085, 29922597]
- CDKN2A: Ser7 [PhosphoSite, phosphoELM]; Ser8 [PhosphoSite, phosphoELM]; Ser140 [PhosphoSite, phosphoELM]; Ser152 [PhosphoSite]
- CDS1: Thr68 [KEA; PMID 10973490]
- CEP164: Ser186 [PhosphoSite, RLIMS-P, dbPTM; PMID 18283122]
- CHEK1: Ser296 [HPRD, PhosphoSite, REACH, RLIMS-P, phosphoELM; PMID 20639859, 32647134]; Ser317 [HPRD, KEA, PhosphoSite, REACH, RLIMS-P, SIGNOR, Sparser, dbPTM, phosphoELM; PMID 11252893, 11390642, 15665856, 18669648, 18691976, 15149599, 15246426, 15629715, 15707569, 15775976, 16504601, 16629900, 16885021, 17118344, 17376433, 18243098, 18265945, 18603484, 18723495, 18790091, 18955550, 19056039, 19059218, 19062161, 19101576, 19245835, 19276361, 19473886, 19716789, 19737971, 19781914, 19969004, 20062519, 20376879, 20536192, 20932473, 21440578, 21482692, 21730979, 21736880, 21851590, 21907702, 21937510, 22084169, 22084686, 22192883, 22357623, 22564734, 22863316, 23380594, 23386996, 23508805, 23583268, 23613359, 23849791, 23997120, 24072747, 24140082, 24244353, 24349411, 24753408, 24970150, 25024738, 25104095, 25448276, 25468710, 25565400, 25663895, 25795119, 25965828, 26069190, 26421495, 26633513, 26643553, 26658951, 26721387, 27167194, 27545311, 27690219, 27713304, 27775084, 27908669, 28025997, 28180282, 28396830, 28558031, 28572758, 28573382, 28915668, 28937603, 29054375, 29074359, 29088070, 29209046, 29309644, 29396668, 29774099, 30100999, 30374083, 30544989, 30746633, 30796221, 31018854, 31092016, 31944151, 32042960, 32357935, 32518522, 32647134, 32725817, 32914523, 33808099, 12446774, 12588868, 12660173, 12676583, 12676962, 14657349, 15707391, 15870257, 17525332]; Ser345 [HPRD, KEA, PhosphoSite, REACH, RLIMS-P, SIGNOR, Sparser, dbPTM, phosphoELM; PMID 10859164, 11390642, 15533933, 15665856, 15674326, 15246426, 15629715, 15707569, 15775976, 16414131, 16461339, 16504601, 16520097, 16629900, 16885021, 17081992, 17118344, 17327276, 17376433, 17851138, 18243098, 18265945, 18723495, 18790091, 18794134, 19056039, 19059218, 19062161, 19071136, 19101576, 19276361, 19473886, 19489726, 19716789, 19737971, 19781914, 19969004, 20062519, 20376879, 20536192, 20679434, 20798862, 20976184, 21321020, 21440578, 21482692, 21851590, 21907702, 21937510, 22084686, 22192883, 22203733, 22353182, 22357623, 22564734, 22706734, 22863316, 22971344, 23006513, 23118481, 23333305, 23380594, 23383325, 23386996, 23468519, 23508805, 23583268, 23613359, 23892398, 24023735, 24072747, 24113549, 24140082, 24244353, 24327542, 24349411, 24366029, 24500207, 24621867, 24753408, 24906880, 24947324, 24970150, 24971543, 25205668, 25301724, 25448276, 25459351, 25468710, 25565400, 25663895, 25795119, 25898113, 25937999, 26039276, 26438152, 26633513, 26643553, 26658951, 26683224, 27068998, 27167194, 27271602, 27283761, 27545311, 27558808, 27603133, 27643582, 27679857, 27685627, 27690219, 27708213, 27713304, 27775084, 27908669, 28025997, 28051860, 28180282, 28255082, 28273450, 28396830, 28558031, 28573382, 28808226, 28841374, 28915668, 28937603, 28986587, 29022904, 29054375, 29074359, 29088070, 29118324, 29163782, 29221122, 29242514, 29309644, 29396668, 29605721, 29720710, 29741650, 29774099, 29928473, 29936153, 30100999, 30237510, 30470507, 30516086, 30693543, 30700024, 30746633, 30796221, 31018854, 31779191, 31944151, 32042960, 32357935, 32518522, 32579780, 32647134, 32725817, 32914523, 33425022, 33466733, 33808099, 34184733, 35021095, 12446774, 12676583, 12676925, 12676962, 14681223, 14988723, 15650047, 15707391, 15870257]
- CHEK2: Ser19 [HPRD, KEA, PhosphoSite, phosphoELM; PMID 10973490]; Thr26 [HPRD, KEA, PhosphoSite, phosphoELM; PMID 10973490, 12024051, 12493754]; Ser28 [HPRD, KEA, PhosphoSite, phosphoELM; PMID 10973490, 12024051]; Ser33 [HPRD, KEA, PhosphoSite, phosphoELM; PMID 10973490]; Ser35 [HPRD, KEA, PhosphoSite, phosphoELM; PMID 10973490]; Ser50 [HPRD, KEA, PhosphoSite, phosphoELM; PMID 10973490]; Thr68 [HPRD, KEA, PhosphoSite, REACH, SIGNOR, Sparser, phosphoELM; PMID 10973490, 16481012, 18802408, 19658174, 19836377, 20599567, 20647331, 20859824, 21722802, 23137030, 26442630, 26683224, 27545311, 29741650, 33607997]
- CHTF18: Ser74 [HPRD, PhosphoSite]
- CNOT2: Ser101 [HPRD, PhosphoSite, phosphoELM]
- CREB1: Ser121 [HPRD, KEA, PhosphoSite, phosphoELM; PMID 15073328, 16293623]
- CUX1: Ser1357 [PhosphoSite]; Ser1368 [HPRD, PhosphoSite]
- DAXX: Ser424 [PhosphoSite]
- DBF4: Thr449 [PhosphoSite, SIGNOR; PMID 22123827]; Ser502 [PhosphoSite, SIGNOR; PMID 22123827]; Ser539 [HPRD, PhosphoSite, SIGNOR; PMID 22123827]
- DCK: Ser74 [PhosphoSite, REACH, SIGNOR, Sparser; PMID 26620371, 34819497]
- DCLRE1C: Ser516 [HPRD, PhosphoSite, Sparser; PMID 25842165]; Ser645 [HPRD, PhosphoSite, Sparser; PMID 25842165]
- E2F1: Ser31 [HPRD, KEA, PhosphoSite, REACH, SIGNOR, Sparser, phosphoELM; PMID 11459832, 22174788, 23202967, 24741006, 26843428, 27025900, 27028861, 27827925, 33665206]
- EWSR1: Thr79 [PhosphoSite]
- EXO1: Ser714 [REACH, dbPTM; PMID 24705021, 25956864, 17525332, 18048416]
- FANCA: Ser1449 [HPRD, PhosphoSite, REACH, RLIMS-P, SIGNOR, Sparser, phosphoELM; PMID 19109555, 19774700, 22057367, 26194820, 27398742]
- FANCD2: Thr596 [HPRD, PhosphoSite, phosphoELM]; Thr608 [PhosphoSite]; Thr691 [HPRD, PhosphoSite, REACH, SIGNOR; PMID 16943440, 19101576, 22057367, 27713304]; Ser717 [HPRD, PhosphoSite, REACH, RLIMS-P, SIGNOR, phosphoELM; PMID 16943440, 19101576, 22057367, 27094386, 27713304]
- FANCI: Ser556 [PhosphoSite, Sparser; PMID 32117957]; Ser559 [PhosphoSite]; Ser565 [PhosphoSite]
- FANCM: Ser1045 [PhosphoSite, REACH, Sparser; PMID 23698467, 25906194, 26194820, 27398742, 27908669]
- FARSA: Ser301 [HPRD, PhosphoSite]
- GINS2: Ser182 [HPRD, PhosphoSite, phosphoELM]
- GPS1: Ser474 [PhosphoSite]; Ser510 [HPRD, PhosphoSite, phosphoELM]
- HUWE1: Ser2391 [HPRD, PhosphoSite]
- IRS1: Ser270 [HPRD, PhosphoSite, phosphoELM]
- KAT2B: Ser264 [PhosphoSite, Sparser; PMID 32966758]
- KIFC1: Ser26 [PhosphoSite, REACH, SIGNOR, Sparser; PMID 33397932]
- KMT2A: Ser516 [PhosphoSite, REACH, RLIMS-P, SIGNOR, Sparser; PMID 20818375, 24148750, 25841987, 27220480, 27308325, 33335960, 4709074]
- MARCKSL1: Ser71 [HPRD, KEA, PhosphoSite, phosphoELM; PMID 18077418]
- MCC: Ser118 [PhosphoSite, SIGNOR; PMID 21779472]; Ser120 [PhosphoSite, SIGNOR; PMID 21779472]
- MCM2: Ser108 [HPRD, KEA, PhosphoSite, SIGNOR, Sparser, dbPTM, phosphoELM; PMID 16446360, 15210935, 18594563, 22179839, 24685613, 25249630, 30062004, 16899510, 17525332, 18691976, 19690332]
- MCM3: Ser535 [PhosphoSite, REACH, Sparser; PMID 24685613]; Ser580 [PhosphoSite]
- MCPH1: Ser322 [PhosphoSite, REACH, Sparser; PMID 25301947, 25870538]
- MDC1: Ser513 [HPRD, PhosphoSite, phosphoELM]
- MDM2: Ser407 [KEA, NCI-PID, PhosphoSite, REACH, RLIMS-P, SIGNOR, Sparser, phosphoELM; PMID 14654783, 20651945, 28126523]; Ser413 [KEA, PhosphoSite, phosphoELM; PMID 14654783]
- NBN: Ser343 [HPRD, PhosphoSite, REACH, RLIMS-P, SIGNOR, phosphoELM; PMID 17526493, 17715134]; Ser615 [HPRD, PhosphoSite, phosphoELM]
- NPM1: Ser125 [HPRD, PhosphoSite, phosphoELM]
- PARP1: Ser179 [PhosphoSite, REACH, SIGNOR, Sparser; PMID 33811702]
- PELP1: Ser1033 [PhosphoSite]
- PHF14: Ser294 [HPRD, PhosphoSite]
- POLH: Ser601 [PhosphoSite, SIGNOR; PMID 21242293]
- PRKDC: Thr2609 [KEA, PhosphoSite, REACH, RLIMS-P, SIGNOR, Sparser; PMID 15507430, 16908529, 22057367, 24500207, 28801308, 29309644, 32623318]; Ser2612 [KEA, PhosphoSite; PMID 12186630]; Thr2647 [KEA, PhosphoSite; PMID 12186630]
- RAD17: Ser470 [HPRD, KEA; PMID 10608806, 11418864]; Ser480 [HPRD, KEA; PMID 10608806, 11418864]; Ser549 [HPRD, KEA; PMID 10608806, 11418864]; Ser559 [HPRD, KEA; PMID 10608806, 11418864]; Ser635 [HPRD, KEA; PMID 10608806, 11418864, 0]; Ser645 [HPRD, KEA; PMID 10608806, 11418864, 0]; Ser646 [HPRD, KEA, PhosphoSite, REACH, SIGNOR, Sparser, dbPTM, phosphoELM; PMID 10608806, 11418864, 11687627, 19230642, 21680713, 24971543, 26854234, 14500819]; Ser656 [HPRD, KEA, PhosphoSite, SIGNOR, dbPTM, phosphoELM; PMID 10608806, 11418864, 11687627, 14500819]
- RASSF1: Ser131 [PhosphoSite]
- RBBP8: Thr859 [PhosphoSite, REACH, SIGNOR, Sparser; PMID 23273981, 24238855, 24842372, 25956864, 30135856, 31097467]
- RFWD3: Ser46 [PhosphoSite, dbPTM; PMID 20173098]; Ser63 [PhosphoSite, dbPTM; PMID 20173098]
- RPA2: Thr21 [HPRD, PhosphoSite, REACH, phosphoELM; PMID 24819595]; Ser33 [HPRD, PhosphoSite, REACH, RLIMS-P, SIGNOR, Sparser, phosphoELM; PMID 18289945, 19843584, 20860841, 21664290, 22977173, 23319600, 23684611, 24819595, 24906880, 24965470, 25070753, 25249630, 25520194, 26057167, 26212458, 26474068, 27908669, 28666352, 29875999, 31582797, 32457376, 32580485, 33820915]; Ser52 [PhosphoSite]; Ser72 [PhosphoSite]; Ser174 [PhosphoSite]
- SARS1: Ser101 [PhosphoSite, REACH; PMID 33351793]; Ser241 [PhosphoSite, REACH; PMID 33351793]
- SIAH1: Ser19 [PhosphoSite, REACH, SIGNOR, Sparser, dbPTM; PMID 18536714, 19250734, 27308327, 27689990]; Ser50 [PhosphoSite]
- SIRT7: Ser134 [PhosphoSite]; Ser136 [PhosphoSite]
- SMARCAL1: Ser652 [PhosphoSite, REACH, RLIMS-P, SIGNOR, Sparser; PMID 23873943, 24553113, 27908669, 32971328]
- SMARCC2: Ser969 [PhosphoSite]
- SMC1A: Ser957 [HPRD, PhosphoSite, phosphoELM]; Ser966 [PhosphoSite, dbPTM; PMID 11877377, 14657349, 17525332]
- SP1: Ser101 [PhosphoSite, REACH; PMID 18619531]
- SRPK1: Thr326 [PhosphoSite]; Ser408 [PhosphoSite]
- SUGP2: Thr7 [HPRD, PhosphoSite, phosphoELM]
- SUN2: Ser12 [HPRD, PhosphoSite, phosphoELM]
- TP53: Ser15 [HPRD, KEA, NCI-PID, PhosphoSite, REACH, RLIMS-P, SIGNOR, Sparser, phosphoELM; PMID 10446957, 10673501, 11551930, 11709713, 11875057, 12091386, 15159397, 16293623, 9765199, 10196661, 10485486, 10597277, 10767629, 11711532, 11865061, 12401524, 15226429, 15279786, 15585169, 15865930, 15922368, 16390936, 17118344, 17174997, 17241873, 17976513, 18697815, 19056039, 19625493, 19923893, 19929178, 20183804, 20413215, 20860841, 21415014, 21480565, 21593792, 21748595, 22084686, 22174788, 22778941, 22807682, 23311997, 23665931, 23887651, 23892398, 24395704, 24503238, 24877058, 24947324, 25201202, 25956861, 26093282, 26144601, 26823956, 26928046, 26965143, 27283761, 27286446, 28468838, 28667294, 28705091, 28937603, 29170437, 29213352, 29483219, 29904102, 29963241, 31296660, 31388677, 31511540, 32660118, 33924934, 34072593, 34226520, 9363941, 9925639]; Thr18 [HPRD, KEA, PhosphoSite, REACH, phosphoELM; PMID 10673501, 10747897, 10951572, 11551930, 11709713, 11883897, 10606744, 15279786]; Ser20 [HPRD, KEA, PhosphoSite, REACH, Sparser, phosphoELM; PMID 10673501, 11551930, 11709713, 10801407, 11875057, 12111733, 12242661, 12548019, 15254178, 15489221, 10570149, 15279786, 16515730, 17118344, 17174997, 23887651, 24877058, 27286446, 29963241, 32532965, 32660118]; Ser37 [HPRD, KEA, PhosphoSite, REACH, Sparser, phosphoELM; PMID 10673501, 11709713, 11483158, 10767629, 17976513, 19929178, 22084686, 22797063, 23380594, 24395704, 25201202, 26144601, 28468838, 31296660, 9925639]
- TP53BP1: Ser166 [PhosphoSite]; Ser176 [PhosphoSite]; Ser178 [PhosphoSite]; Thr302 [PhosphoSite]; Ser452 [PhosphoSite]; Ser831 [PhosphoSite]
- TREX1: Ser68 [KEA; PMID 15451423]; Ser72 [KEA; PMID 15451423]
- TRIM28: Ser824 [HPRD, PhosphoSite, REACH, RLIMS-P, Sparser, dbPTM, phosphoELM; PMID 19071136, 19584288, 20424263, 20858735, 21868291, 22205726, 22496453, 22649771, 23034801, 23096706, 23352131, 23370278, 23554604, 23633913, 23935532, 24461736, 24657165, 24754998, 24794298, 25128619, 25173936, 25404613, 25533843, 25846574, 25905708, 25956864, 26158765, 26293668, 26671524, 27432546, 27602502, 27820601, 28249048, 28439615, 28624372, 28739276, 28847822, 28847828, 28851455, 29540829, 30917875, 32061892, 32156811, 33322746, 34440406, 35031618, 16862143, 17178852, 17525332, 17942393]
- TUT1: Ser750 [PhosphoSite]
- UIMC1: Ser205 [PhosphoSite]
- USP28: Ser67 [PhosphoSite, SIGNOR; PMID 31938050]; Ser714 [PhosphoSite, SIGNOR; PMID 31938050]
- VCP: Ser784 [HPRD, PhosphoSite, phosphoELM]
- WDHD1: Thr826 [PhosphoSite, REACH, RLIMS-P, SIGNOR, Sparser; PMID 26082189, 27940552]
- WRN: Ser1141 [PhosphoSite, REACH, RLIMS-P, SIGNOR, Sparser; PMID 26695548]
- XPA: Ser173 [HPRD, KEA, PhosphoSite, SIGNOR; PMID 16540648]; Ser196 [HPRD, KEA, PhosphoSite, REACH, RLIMS-P, SIGNOR, Sparser, phosphoELM; PMID 16540648, 18790090, 20451471, 23178497, 23861882, 24947324, 25912875, 27247238, 27827925, 29124689, 30327428, 34064641]
- XRCC2: Ser247 [PhosphoSite]
- XRCC3: Ser225 [PhosphoSite, REACH, SIGNOR, Sparser; PMID 23438602, 26354865, 30836272]
- ZDHHC13: Ser8 [PhosphoSite, SIGNOR; PMID 28869973]
- ZSCAN5A: Thr422 [HPRD, PhosphoSite]